Stimuli for degranulation of mast cells and basophils and interplay/overlap with type II-IV reactions
Pharmacogenetics and Predictive Testing of Drug Hypersensitivity Reactions. Ruwen Böhm, et al. Front Pharmacol. 2016;7:396. PMC5073094, F2

Stimuli for degranulation of mast cells and basophils and interplay/overlap with type II-IV reactions. Beside the canonical IgE-mediated true allergic pathway, activation of the complement system and the direct interaction with IgE-receptor can lead to degranulation. Changes in the the metabolism and signaling of various arachidonic acid-derivatives, e.g., cysteinyl leukotrienes, or in the histaminergic system, as well as changes to the kallikrein-kinine-system are believed to aggravate any reactions. Light red: proteins/genes involved in hypersensitivity with known genetic associations; Dark red: example of drugs leading to primarily non-allergic hypersensitivity ADR. ACEi, angiotensin-converting-enzyme inhibitor; ALOX5, 5′-lipoxygenase; ASA, acetylsalicylic acid (USAN: aspirin); C3a/C5a, activated components 3 and 5 of the complement system; DAO, diaminooxidase; Fc R, IgE-receptor; HLA, human leukocyte antigen; HRH, histamine receptor; LTC4S, cysteinyl leukotriene synthetase; NAT, N-acetyl transferase; NSAID, non-steroidal anti-inflammatory drugs; RCM, radio contrast media; TBXAS1, thromboxane synthetase; TCR, T-cell receptor; TXA2R, thromboxane receptor; XPNPEP2, aminopeptidase P.

Automatic matches of the figure's words to Homo sapiens gene names (unchecked): LTC4S, TBXAS1, ALOX5, CYSLTR1, XPNPEP2, DAO, NAT2, ITCH
